superpathway of glyoxylate bypass and TCA

Organisms with evidence: Synechococcus elongatus PCC 7942 = FACHB-805, Escherichia coli str. K-12 substr. MG1655, Homo sapiens, Trypanosoma brucei, Trichomonas vaginalis, Advenella mimigardefordensis DPN7, Mycobacterium tuberculosis H37Rv, Saccharomyces cerevisiae, Arabidopsis thaliana, Helicobacter pylori 26695, Ascaris suum, Methylorubrum extorquens AM1, Medicago sativa, Sus scrofa, Mytilus trossulus, Triticum aestivum, Daucus carota, Acetobacter aceti, Haloarcula marismortui, Aspergillus terreus, Salmonella enterica subsp. enterica serovar Typhimurium, Saccharolobus solfataricus P2, Azotobacter vinelandii, Helicobacter pylori SS1, Chlorobium limicola
Source: MetaCyc
The source copy stores no step order; order and directions below are inferred from shared metabolites.

Reaction steps:
1. 2-oxoglutarate + coenzyme A + NAD+ => succinyl-CoA + CO2 + NADH (EC 1.2.1.105; 2OXOGLUTARATEDEH-RXN)
   enzyme: dihydrolipoamide dehydrogenase [Synechococcus elongatus], encoded by pdhD (Q31NZ1)
   enzyme: 2-oxoglutarate dehydrogenase [Escherichia coli], encoded by lpd (b0116) + sucA (b0726); cofactors: thiamine diphosphate, FAD, Mg2+; located in inner membrane (sensu Gram-negative Bacteria), cytosol
   enzyme: 2-ketoglutarate dehydrogenase system [Homo sapiens], encoded by DLD (P09622) + DLST (P36957) + OGDH (Q02218); located in mitochondrial lumen
   enzyme: 2-oxoglutarate dehydrogenase complex [Escherichia coli], encoded by sucB
2. succinyl-CoA + ADP + phosphate <=> succinate + coenzyme A + ATP (EC 6.2.1.5; SUCCCOASYN-RXN)
   enzyme: succinyl-CoA synthetase [Trypanosoma brucei], encoded by Tb927.3.2230 (Q582T6) + Tb10.6k15.3250 (Q38AM2)
   enzyme: succinyl-CoA ligase [Homo sapiens], encoded by SUCLA2 (Q9P2R7) + SUCLG1 (P53597)
   enzyme: succinate-CoA ligase, gene not recorded
   enzyme: succinyl-CoA synthetase, gene not recorded
   enzyme: succinyl-CoA synthetase [Trichomonas vaginalis], encoded by α-SCS2 (P53400) + β-SCS (Q03184); cofactors: Mg2+
   enzyme: succinyl-CoA synthetase [Escherichia coli], encoded by sucD (b0729) + sucC (b0728); cofactors: Mg2+; activated by ADP; located in cytosol
   enzyme: succinyl-CoA synthetase, gene not recorded; cofactors: Mg2+
   enzyme: succinyl-CoA synthetase (ADP-forming) [Advenella mimigardefordensis DPN7], encoded by sucD (B3TZD9) + sucC (B3TZD8); cofactors: Mn2+
   enzyme: Succinyl-CoA ligase [Mycobacterium tuberculosis], encoded by sucD (Rv0952) + sucC (Rv0951)
3. an electron-transfer quinone [out] + succinate <=> an electron-transfer quinol [out] + fumarate (EC 1.3.5.1; RXN-14971)
   enzyme: succinate dehydrogenase (quinone) [Saccharomyces cerevisiae], encoded by SDH4 (YDR178W) + SDH3 (YKL141W) + SDH1 (YKL148C) + SDH2 (YLL041C)
   enzyme: succinate dehydrogenase [Mycobacterium tuberculosis], encoded by sdhA (O53370); located in membrane
   enzyme: succinate dehydrogenase [Arabidopsis thaliana], encoded by SDH1 (At5g66760) + SDH2 (At5g40650) + SDH3-1 (At5g09600) + SDH4 (At2g46505) + SDH5 (At1g47420) + SDH6 (At1g08480) + SDH7-2 (At3g47833) + SDH8 (At2g46390); activated by ATP, an ubiquinol; inhibited by oxaloacetate, thenoyl trifluoro acetone
   follows step 10
4. fumarate + H2O <=> (S)-malate (EC 4.2.1.2; FUMHYDR-RXN)
   enzyme: fumarase [Helicobacter pylori], encoded by fumC (HP_1325)
   enzyme: fumarase B [Escherichia coli], encoded by fumB (b4122); inhibited by superoxide
   enzyme: fumarase [Escherichia coli], encoded by fumD (b1675), fumE (b2929); located in cytosol
   enzyme: fumarase, gene not recorded
   enzyme: fumarase [Arabidopsis thaliana], encoded by FUM2 (At5g50950); located in cytosol
   enzyme: fumarase [Ascaris suum], encoded by AY296131 (Q7Z1D9); inhibited by NAD+ (competitive), meso-tartrate (competitive), ATP (competitive)
   enzyme: fumarate hydratase [Homo sapiens], encoded by FH (P07954)
   enzyme: fumarase C [Escherichia coli], encoded by fumC (b1611); inhibited by citrate (competitive), tungstate (competitive); located in cytosol
   enzyme: fumarate hydratase, gene not recorded
   enzyme: fumarase A [Escherichia coli], encoded by fumA (b1612); cofactors: a [4Fe-4S] iron-sulfur cluster; inhibited by superoxide, 2-hydroxy-3-nitropropionate, Ag+, Cd2+, Zn2+, Hg2+
   enzyme: fumarase [Mycobacterium tuberculosis], encoded by fumC (Rv1098c)
5. (S)-malate + NAD+ <=> oxaloacetate + NADH + H+ (EC 1.1.1.37; MALATE-DEH-RXN)
   enzyme: malate dehydrogenase [Arabidopsis thaliana], encoded by AT5G09660 (At5g09660), AT1G53240 (At1g53240), AT2G22780 (At2g22780)
   enzyme: malate dehydrogenase (NAD-linked) [Methylobacterium extorquens], encoded by mdh (MexAM1_META1p1537)
   enzyme: malate dehydrogenase (NAD) [Arabidopsis thaliana], encoded by At3G47520 (At3g47520); located in chloroplast
   enzyme: malate dehydrogenase (NAD) [Medicago sativa], encoded by cMDH (O48905); located in cytosol
   enzyme: malate dehydrogenase [Sus scrofa], encoded by MDH1 (P11708)
   enzyme: malate dehydrogenase [Mytilus trossulus], encoded by cmdh (Q3S893)
   enzyme: malate dehydrogenase [Mycobacterium tuberculosis], encoded by mdh (Rv1240)
   enzyme: malate dehydrogenase [Homo sapiens], encoded by MDH1 (P40925)
   enzyme: malate dehydrogenase (NAD), gene not recorded
   enzyme: malate dehydrogenase [Triticum aestivum], encoded by cyMDH (A3KLL4); located in cytosol
   enzyme: malate dehydrogenase [Escherichia coli], encoded by mdh (b3236); located in membrane, cytosol
   enzyme: malate dehydrogenase, gene not recorded
   enzyme: malate dehydrogenase [Homo sapiens], encoded by MDH2 (P40926); located in mitochondrial lumen
   follows step 11
6. an electron-transfer quinone [out] + (S)-malate <=> an electron-transfer quinol [out] + oxaloacetate (EC 1.1.5.4; MALATE-DEHYDROGENASE-ACCEPTOR-RXN)
   enzyme: malate:quinone oxidoreductase [Escherichia coli], encoded by mqo (b2210); cofactors: FAD; activated by 1-(3-sn-phosphatidyl)-sn-glycerol 3-phosphate, asolectin, an L-1-phosphatidyl-sn-glycerol, a cardiolipin; inhibited by NAD+ (competitive), ATP (competitive), AMP (competitive), ADP (competitive); located in cytosol, inner membrane (sensu Gram-negative Bacteria)
   follows step 11, 4
7. acetyl-CoA + H2O + oxaloacetate => citrate + coenzyme A + H+ (EC 2.3.3.3, 2.3.3.16, 2.3.3.1; CITSYN-RXN)
   enzyme: citrate synthase [Escherichia coli], encoded by gltA (b0720); activated by acetyl-CoA (allosteric), K+, ADP-D-ribose; inhibited by 2-oxoglutarate (allosteric), adenosine 3'-monophosphate (competitive), carboxymethyl-CoA, NADH (allosteric), propanoyl-CoA; located in cytosol
   enzyme: citrate synthase, gene not recorded
   enzyme: citrate synthase [Mycobacterium tuberculosis], encoded by gltA2 (Rv0896)
   enzyme: citrate synthase [Daucus carota], encoded by CS (O80433); located in mitochondrion
   enzyme: citrate synthase [Acetobacter aceti], encoded by aarA (P20901)
   enzyme: citrate synthase [Saccharomyces cerevisiae], encoded by CIT3 (YPR001W)
   enzyme: citrate synthase [Helicobacter pylori], encoded by gltA (HP_0026)
   enzyme: citrate synthase [Escherichia coli], encoded by prpC (b0333); located in cytosol
   enzyme: citrate synthase [Haloarcula marismortui], encoded by citZ (Q5UZI9)
   enzyme: citrate synthase [Homo sapiens], encoded by CS (O75390)
   enzyme: citrate synthase [Arabidopsis thaliana], encoded by CSY4 (At2g44350); located in mitochondrion
   follows step 5
8. citrate <=> cis-aconitate + H2O (EC 4.2.1.3; ACONITATEDEHYDR-RXN)
   enzyme: citrate dehydratase [Homo sapiens], encoded by ACO2 (Q99798); located in mitochondrial lumen
   enzyme: aconitase [Aspergillus terreus], encoded by Aco (O74699); located in mitochondrial lumen
   enzyme: aconitate hydratase [Salmonella enterica], encoded by acnB (STM0158), acnA (STM1712)
   enzyme: citrate hydro-lyase [Escherichia coli], encoded by acnB (b0118); cofactors: a [4Fe-4S] iron-sulfur cluster; located in cytosol
   enzyme: citrate hydro-lyase (cis-aconitate-forming), gene not recorded (protein aconitase)
   enzyme: Cytoplasmic aconitate hydratase [Homo sapiens], encoded by ACO1 (P21399); located in cytosol
   enzyme: aconitase [Arabidopsis thaliana], encoded by ACO1 (At4g35830)
   enzyme: citrate hydro-lyase (cis-aconitate-forming) [Mycobacterium tuberculosis], encoded by acn (Rv1475c)
   enzyme: aconitate hydratase [Saccharomyces cerevisiae], encoded by ACO1 (YLR304C)
   enzyme: citrate hydro-lyase (cis-aconitate-forming) [Escherichia coli], encoded by acnA (b1276); cofactors: a [4Fe-4S] iron-sulfur cluster; located in cytosol
9. cis-aconitate + H2O <=> D-threo-isocitrate (EC 4.2.1.3; ACONITATEHYDR-RXN)
   enzyme: D-threo-isocitrate hydro-lyase (cis-aconitate-forming) [Mycobacterium tuberculosis], encoded by acn (Rv1475c)
   enzyme: D-threo-isocitrate hydro-lyase (cis-aconitate-forming) [Escherichia coli], encoded by acnA (b1276); cofactors: a [4Fe-4S] iron-sulfur cluster; located in cytosol
   enzyme: aconitate hydratase [Saccharomyces cerevisiae], encoded by ACO1 (YLR304C)
   enzyme: D-threo-isocitrate hydro-lyase [Escherichia coli], encoded by acnB (b0118); cofactors: a [4Fe-4S] iron-sulfur cluster; located in cytosol
   enzyme: aconitase [Arabidopsis thaliana], encoded by ACO1 (At4g35830)
   enzyme: aconitate hydratase [Homo sapiens], encoded by ACO1 (P21399); located in cytosol
   enzyme: D-threo-isocitrate hydro-lyase (cis-aconitate-forming), gene not recorded (protein aconitase)
   enzyme: aconitate hydratase [Homo sapiens], encoded by ACO2 (Q99798); located in mitochondrial lumen
10. D-threo-isocitrate <=> glyoxylate + succinate (EC 4.1.3.1; ISOCIT-CLEAV-RXN)
   enzyme: isocitrate lyase [Mycobacterium tuberculosis], encoded by icl (Rv0467); cofactors: Mn2+, Mg2+; inhibited by (S)-malate, 3-nitropropanoate, itaconic anhydride, itaconate, 3-bromopyruvate, oxalate
   enzyme: isocitrate lyase [Escherichia coli], encoded by aceA (b4015); cofactors: Mg2+; inhibited by 2-oxoglutarate, 3-phospho-D-glycerate (competitive), 2-hydroxymalonate, methylmalonate, malonate (competitive), 5,5'-dithio-bis-2-nitrobenzoate, Hg2+, itaconate (uncompetitive), 3-nitropropanoate, glycolate, cis-aconitate, chloride, iodoacetate, Ca2+, succinate (uncompetitive), phosphoenolpyruvate (uncompetitive), oxalate (competitive), allicin
   enzyme: isocitrate lyase [Arabidopsis thaliana], encoded by icl (At3g21720)
11. acetyl-CoA + H2O + glyoxylate => H+ + (S)-malate + coenzyme A (EC 2.3.3.9; MALSYN-RXN)
   enzyme: malate synthase A [Escherichia coli], encoded by aceB (b4014); cofactors: Mg2+; inhibited by pyruvate (competitive), oxalate (competitive); located in cytosol
   enzyme: malate synthase, gene not recorded
   enzyme: Malate synthase G GlcB [Mycobacterium tuberculosis], encoded by glcB (Rv1837c); located in inner membrane (sensu Actinobacteria), cytosol, cell wall (sensu Actinobacteria), extracellular space
   enzyme: malate synthase [Sulfolobus solfataricus], encoded by SSO1334 (Q97YI7)
   enzyme: malate synthase G [Escherichia coli], encoded by glcB (b2976); cofactors: Mg2+; inhibited by pyruvate, glycolate (competitive), oxalate (competitive); located in cytosol
   enzyme: malate synthase [Mycobacterium tuberculosis], encoded by glcB (Rv1837c); cofactors: Mn2+, Mg2+; inhibited by 3-bromopyruvate, (S)-malate, oxalate, phosphoenolpyruvate; located in inner membrane (sensu Actinobacteria), cytosol, cell wall (sensu Actinobacteria), extracellular space
   enzyme: malate synthase [Arabidopsis thaliana], encoded by MLS (At5g03860)
   enzyme: malate synthase [Saccharomyces cerevisiae], encoded by DAL7 (YIR031C), MLS1 (YNL117W)
   enzyme: malate synthase [Homo sapiens], encoded by CLYBL (Q8N0X4); cofactors: Mg2+
12. D-threo-isocitrate + NADP+ <=> 2-oxoglutarate + CO2 + NADPH (EC 1.1.1.42; ISOCITDEH-RXN)
   enzyme: NADP+-dependent isocitrate dehydrogenase [Arabidopsis thaliana], encoded by cICDH (At1g65930)
   enzyme: isocitrate dehydrogenase [Homo sapiens], encoded by IDH2 (P48735), IDH1 (O75874)
   enzyme: isocitrate dehydrogenase [Azotobacter vinelandii], encoded by icd (P16100)
   enzyme: isocitrate dehydrogenase [Haloarcula marismortui], encoded by icd (Q5UXA4)
   enzyme: isocitrate dehydrogenase [Helicobacter pylori], encoded by icd (B2ZP83)
   enzyme: isocitrate dehydrogenase [Escherichia coli], encoded by icd (b1136); cofactors: Mn2+; inhibited by 3-oxalomalate (competitive), oxaloacetate (competitive), glyoxylate (competitive), phenylglyoxal, phosphoenolpyruvate (allosteric); located in cytosol
   enzyme: NADP-dependent isocitrate dehydrogenase [Saccharomyces cerevisiae], encoded by IDP2 (YLR174W); inhibited by 2-oxoglutarate (competitive)
   enzyme: isocitrate dehydrogenase [Mycobacterium tuberculosis], encoded by icd1 (Rv3339c); cofactors: Zn2+, Mg2+
   enzyme: isocitrate dehydrogenase [Chlorobium limicola], encoded by idh (Q8L0X8); cofactors: NADPH; inhibited by oxaloacetate (competitive)
   follows step 9

Genes (74): pdhD, lpd, sucA, DLD, DLST, OGDH, sucB, Tb927.3.2230, Tb10.6k15.3250, SUCLA2, SUCLG1, α-SCS2, β-SCS, sucD, sucC, SDH4, SDH3, SDH1, SDH2, sdhA, SDH3-1, SDH5, SDH6, SDH7-2, SDH8, fumC, fumB, fumD, FUM2, AY296131, FH, fumE, fumA, AT5G09660, mdh, At3G47520, cMDH, MDH1, cmdh, AT1G53240, cyMDH, AT2G22780, MDH2, mqo, gltA, gltA2, CS, aarA, CIT3, prpC, citZ, CSY4, ACO2, Aco, acnB, ACO1, acn, acnA, icl, aceA, aceB, glcB, SSO1334, MLS, DAL7, MLS1, CLYBL, cICDH, IDH2, icd, IDH1, IDP2, icd1, idh

Identifier: TCA-GLYOX-BYPASS
Part of: superpathway of glycolysis, pyruvate dehydrogenase, TCA, and glyoxylate bypass
Sub-pathways: TCA cycle I (prokaryotic); glyoxylate cycle
Expected taxonomic range: Archaea; Bacteria
Key reactions: isocitrate lyase; malate synthase G; 2-oxoglutarate dehydrogenase complex
